EC 2.7.7.9: UTP-glucose-1-phosphate uridylyltransferase (BRENDA) (part 1 of 7)
Reaction: UTP + alpha-D-glucose 1-phosphate = diphosphate + UDP-glucose
Class: Transferases > Transferring phosphorus-containing groups > Nucleotidyltransferases
Synonyms: All3274, CugP, cyanobacterial UDP-Glc PPase, ExoN, GalU, GlcNAc-1-P UTase, glucose 1-phosphate uridylyltransferase, glucose-1-phosphate uridylyltransferase, plastid UDP-glucose pyrophosphorylase, sll1558, ST0452, ST0452 protein, STK_04520, UDP glucose pyrophosphorylase, UDP-Glc pyrophosphorylase, UDP-glucose pyrophosphorylase, UDP-glucose pyrophosphorylase 1, UDP-glucose pyrophosphorylase isoenzyme UGP5, UDP-glucose pyrophosphorylase UGP1, UDP-glucose pyrophosphorylase UGP2, UDP-glucose pyrophosphorylase UGP3, UDPG phosphorylase, UDPG pyrophosphorylase, UDPG-pyrophosphorylase, UDPglucose pyrophosphorylase, UDPGP, UGP, UGP1, UGP3, UgpA, UGPase, UGPG-PPase, UPD1, uridine 5'-diphosphoglucose pyrophosphorylase, uridine diphosphate-D-glucose pyrophosphorylase, uridine diphosphate-glucose pyrophosphorylase, uridine diphosphoglucose pyrophosphorylase, uridine-diphosphate glucose pyrophosphorylase, uridylyltransferase, glucose 1-phosphate, UTP:glucose-1-phosphate uridylyltransferase, VldB
BRENDA pathways: dTDPLrhamnose biosynthesis; degradation of hexoses; glycogen biosynthesis; glycogen metabolism; kanamycin biosynthesis; macrolide antibiotic biosynthesis
KEGG pathways: Amino sugar and nucleotide sugar metabolism; Biosynthesis of secondary metabolites; Galactose metabolism; Glycerolipid metabolism; Pentose and glucuronate interconversions; Polyketide sugar unit biosynthesis; Starch and sucrose metabolism; Streptomycin biosynthesis
MetaCyc pathways: CDP-4-dehydro-3,6-dideoxy-D-glucose biosynthesis; CDP-6-deoxy-D-gulose biosynthesis; D-galactose detoxification; GDP-alpha-D-glucose biosynthesis; UDP-alpha-D-glucose biosynthesis; dTDP-3-acetamido-3,6-dideoxy-alpha-D-glucose biosynthesis; dTDP-3-acetamido-alpha-D-fucose biosynthesis; dTDP-4-O-demethyl-beta-L-noviose biosynthesis; dTDP-6-deoxy-alpha-D-allose biosynthesis; dTDP-D-desosamine biosynthesis; dTDP-L-daunosamine biosynthesis; dTDP-N-acetylthomosamine biosynthesis; dTDP-N-acetylviosamine biosynthesis; dTDP-alpha-D-forosamine biosynthesis; dTDP-alpha-D-mycaminose biosynthesis; dTDP-alpha-D-olivose, dTDP-alpha-D-oliose and dTDP-alpha-D-mycarose biosynthesis; dTDP-alpha-D-ravidosamine and dTDP-4-acetyl-alpha-D-ravidosamine biosynthesis; dTDP-beta-D-fucofuranose biosynthesis; dTDP-beta-L-4-epi-vancosamine biosynthesis; dTDP-beta-L-digitoxose biosynthesis; dTDP-beta-L-megosamine biosynthesis; dTDP-beta-L-mycarose biosynthesis; dTDP-beta-L-olivose biosynthesis; dTDP-beta-L-rhamnose biosynthesis; dTDP-sibirosamine biosynthesis; glucosylglycerol biosynthesis; glycogen biosynthesis I (from ADP-D-Glucose); stachyose degradation; starch biosynthesis; streptomycin biosynthesis; sucrose biosynthesis II; sucrose degradation II (sucrose synthase); type I lipoteichoic acid biosynthesis (S. aureus)

Protein in Homo sapiens: studied in [Chacko 1972, Turnquist 1973, Chang 1996, Fuehring 2013]; crystallized liver enzyme [Turnquist 1974a, Turnquist 1974b]; UGP2 (Q16851) (isoform II) [Yu 2012]; UGP2 (Q16851) [Fuehring 2015, Sharma 2020]
Reaction and mechanism in Homo sapiens: UTP + alpha-D-glucose 1-phosphate = diphosphate + UDP-glucose (mechanism) [Turnquist 1973]; UTP + alpha-D-glucose 1-phosphate = diphosphate + UDP-glucose (Trp333 and Arg391 are essential for activity, while His266, Arg389, Arg422, Arg 445, and Trp218 are not) [Chang 1996]
Natural substrates and products in Homo sapiens: UTP + alpha-D-glucose 1-phosphate <=> diphosphate + UDP-glucose (product: activation of glucosyl residues for glycogen synthesis, participates in synthesis of numerous compounds including cell wall polymers in higher plants and microorganisms, starch, trehalose, glycosides, glycolipids, heparin, microbial antigens, lactose, glucuronides, and rhamnose) [Turnquist 1973]; UTP + alpha-D-glucose 1-phosphate <=> diphosphate + UDP-glucose [Yu 2012, Fuehring 2013]
Substrates and products in Homo sapiens: UTP + alpha-D-glucose 1-phosphate <=> diphosphate + UDP-glucose [Chacko 1972, Turnquist 1974a, Turnquist 1974b, Turnquist 1973, Fuehring 2013]; diphosphate + UDP-xylose <=> UTP + D-xylose 1-phosphate [Turnquist 1974a]; diphosphate + TDP-glucose <=> TTP + alpha-D-glucose 1-phosphate (poor substrate) [Turnquist 1974b, Turnquist 1973, Chang 1996]; diphosphate + UDP-xylose <=> UTP + D-xylose 1-phosphate (poor substrate) [Turnquist 1974b, Turnquist 1973]; UTP + alpha-D-galactose 1-phosphate <=> diphosphate + UDP-galactose (1-12% of the activity with UDP-glucose) [Turnquist 1974b]; diphosphate + CDP-glucose <=> CTP + alpha-D-glucose 1-phosphate (calf and human liver, poor substrate) [Turnquist 1973]; diphosphate + GDP-glucose <=> GTP + alpha-D-glucose 1-phosphate (calf and human liver, poor substrate) [Turnquist 1973]; diphosphate + TDP-glucose <=> TTP + alpha-D-glucose 1-phosphate (calf and human liver) [Turnquist 1973]; diphosphate + UDP-mannose <=> UTP + D-mannose 1-phosphate (calf and human liver, poor substrate) [Turnquist 1973]; diphosphate + UDP-xylose <=> UTP + D-xylose 1-phosphate (calf and human liver) [Turnquist 1973]; UTP + alpha-D-galactose 1-phosphate <=> diphosphate + UDP-galactose (reverse reaction: calf and human liver) [Turnquist 1973]; diphosphate + CDP-glucose <=> CTP + alpha-D-glucose 1-phosphate (very low activity, wild-type and mutant W218) [Chang 1996]; diphosphate + TDP-glucose <=> TTP + alpha-D-glucose 1-phosphate (very low activity, wild-type and mutant W218) [Chang 1996]; UTP + alpha-D-glucose 1-phosphate <=> diphosphate + UDP-glucose (specific for alpha-D-glucose 1-phosphate; product: specific for UDP-glucose) [Chang 1996]; UTP + alpha-D-glucose 1-phosphate <=> diphosphate + UDP-glucose (highly specific for UTP; product: specific for UDP-glucose) [Chang 1996]
Metals and ions in Homo sapiens: Mg2+ (requirement) [Chacko 1972, Turnquist 1974b, Turnquist 1973]; Mg2+ [Turnquist 1974a]; Ca2+ (activation) [Turnquist 1974b]; Ca2+ (16% as effective as Mg2+ at 2 mM) [Turnquist 1974b]; Co2+ (activation) [Turnquist 1974b]; Co2+ (47-49% activity at 2 mM) [Turnquist 1974b]; Mn2+ [Turnquist 1974b]; Co2+ (about 25% as effective as Mg2+) [Turnquist 1973]; Mn2+ (activation) [Turnquist 1973]; Mn2+ (about 25% as effective as Mg2+) [Turnquist 1973]; Ni2+ (about 25% as effective as Mg2+) [Turnquist 1973]; Mg2+ (required) [Yu 2012]; Mg2+ required [Fuehring 2013]
Activators (+) in Homo sapiens: 2-mercaptoethanol (requirement) [Turnquist 1974b, Turnquist 1973]; DTT (requirement) [Turnquist 1973]
Inhibitors (-) in Homo sapiens: UDP-galactose (strong inhibition) [Turnquist 1974a]; UDP-galactose [Turnquist 1974b]; UDP [Turnquist 1973]; iodoacetamide (wild-type: loss of 56% activity after 30 min at 0.1 mM, mutant C123S is not affected) [Chang 1996]; MgUTP (wild-type and mutants C123S, H266R, W218, R389H, R422Q, R445H) [Chang 1996]; MgUTP2- [Chang 1996]; UDP (UGPase activity is not significantly decreases in A-549 cells treated with 0.0001-0.003 mM UDP. Activity is significantly decreased at 0.005 mM and 0.1 mM UDP treatments. The inhibition of UGPase activity in A549 cells is 28fold higher at 0.1 mM UDP treatment in comparison to 0.005 mM treatment) [Sharma 2020]
Ki in Homo sapiens: inhibition constants of various organisms [Turnquist 1973]; 0.095 mM for MgUTP2- (mutant H266R, pH 8.0, 25°C) [Chang 1996]
KM in Homo sapiens: 0.14 mM for UDP-glucose (non-galactosemic phenotype, pH 7.8, 37°C) [Chacko 1972]; 0.18 mM for diphosphate (non-galactosemic phenotype, pH 7.8, 37°C) [Chacko 1972]; 0.18 mM for UDP-glucose (galactosemic phenotype, pH 7.8, 37°C) [Chacko 1972]; 0.2 mM for diphosphate (galactosemic phenotype, pH 7.8, 37°C) [Chacko 1972]; 0.048 mM for UTP (liver) [Turnquist 1974b, Turnquist 1973]; 0.05-0.066 mM for UDP-glucose [Turnquist 1974b]; 0.095 mM for alpha-D-glucose 1-phosphate [Turnquist 1974b]; 0.21 mM for diphosphate [Turnquist 1974b]; kinetic parameters of various organisms, pH 8.0, overview [Turnquist 1973]; 0.56 mM for UTP (recombinant wild-type enzyme, pH 8.0, 25°C) [Chang 1996]; 0.56 mM for UTP (UTP in form of MgUTP) [Chang 1996]; 0.68-1 mM for alpha-D-glucose 1-phosphate (recombinant wild-type enzyme, pH 8.0, 25°C) [Chang 1996]; 0.067 mM for alpha-D-glucose 1-phosphate (pH 7.5, 37°C, recombinant mutant E412K) [Yu 2012]; 0.151 mM for alpha-D-glucose 1-phosphate (pH 7.5, 37°C, recombinant mutant K410S) [Yu 2012]; 0.155 mM for alpha-D-glucose 1-phosphate (pH 7.5, 37°C, recombinant mutant E412Q) [Yu 2012]; 0.198 mM for alpha-D-glucose 1-phosphate (pH 7.5, 37°C, recombinant mutant N491P/L492E) [Yu 2012]; 0.202 mM for alpha-D-glucose 1-phosphate (pH 7.5, 37°C, recombinant mutant P414G/T415P) [Yu 2012]; 0.205 mM for alpha-D-glucose 1-phosphate (pH 7.5, 37°C, recombinant mutant E412D) [Yu 2012]; 0.217 mM for alpha-D-glucose 1-phosphate (pH 7.5, 37°C, recombinant mutant V416N) [Yu 2012]; 0.219 mM for alpha-D-glucose 1-phosphate (pH 7.5, 37°C, recombinant mutant T406K/M407L) [Yu 2012]; 0.235 mM for alpha-D-glucose 1-phosphate (pH 7.5, 37°C, recombinant mutant S309N/S311R) [Yu 2012]; 0.253 mM for alpha-D-glucose 1-phosphate (pH 7.5, 37°C, recombinant enzyme) [Yu 2012]
Specific activity in Homo sapiens: 200 µmol/min/mg [Turnquist 1974b]
Function in Homo sapiens: structure comparison of human and yeast enzyme, overview. Depolymerization of hUGPase, like in mutant N491P/L492E, results in monomers and higher enzymatic activity [Yu 2012]; evolution a feature that discriminates UGPs of different species is the quaternary organization. While UGPs in protists are monomers, di- and tetrameric forms exist in bacteria, and the enzyme from yeast and human are octameric UGPs [Fuehring 2013]; hUGPs are active in the octameric state and do not dissociate during the enzymatic cycle, structure-function relationships analysis, overview [Fuehring 2013]
Source tissue in Homo sapiens: skin fibroblast (from normal and galactosemic individuals) [Chacko 1972]; liver [Turnquist 1974a, Turnquist 1974b, Turnquist 1973, Chang 1996]; brain [Turnquist 1973]; erythrocyte [Turnquist 1973]; mammary gland [Turnquist 1973]; tissue distribution [Turnquist 1973]; most abundant in tissues which display active polysaccharide synthesis [Turnquist 1973]; A-549 cell [Sharma 2020]; THP-1 cell [Sharma 2020]
Variants in Homo sapiens: C123S (site-directed mutagenesis, active enzyme, 7fold increase in Km for magnesium diphosphate, 2fold increased Ki for MgUTP2-, no longer sensitive to SH-reagents, e.g. iodoacetamide) [Chang 1996]; H266R (site-directed mutagenesis, mutant enzyme is active and similar to the wild-type, 4fold decrease in Km and Ki for MgUTP) [Chang 1996]; R389H (site-directed mutagenesis, mutant enzyme is active and similar to the wild-type) [Chang 1996]; R391K (site-directed mutagenesis, no activity, no correct folding) [Chang 1996]; R422Q (site-directed mutagenesis, mutant enzyme is active and similar to the wild-type) [Chang 1996]; R445H (site-directed mutagenesis, mutant enzyme is active and similar to the wild-type) [Chang 1996]; W218S (site-directed mutagenesis, mutant enzyme is active and similar to the wild-type, increase in Km) [Chang 1996]; W333S (site-directed mutagenesis, no activity, no correct folding) [Chang 1996]; E412D (site-directed mutagenesis, the mutation does not change the oligomeric state, the mutant shows 176% catalytic activity compared to the wild-type enzyme) [Yu 2012]; E412K (site-directed mutagenesis, the mutant has a longer side chain with a reverse in charge showed obvious inhibitory effects which results in 78% reduced activity compared to the wild-type hUGPase activity) [Yu 2012]; E412Q (site-directed mutagenesis, the mutation changes the charge property, but not the length of side chain and shows only a marginal increase in activity of 19% when compared with the wild-type protein) [Yu 2012]; K4110S (site-directed mutagenesis, the mutant shows increased activity compared to the wild-type enzyme) [Yu 2012]; N491P/L492E (site-directed mutagenesis, mutant N491P/L492E is constructed to depolymerize hUGPase octamers, the mutation in the C-terminal left-handed beta-helix changes the oligomerization state the mutant enzyme, that becomes monomeric, it shows about the double activity of the wild-type enzyme) [Yu 2012]; P414G/T415P (site-directed mutagenesis, the mutant shows activity similar to that of the wild-type hUGPase, the mutation does not change the oligomeric state) [Yu 2012]; S309N/S311R (site-directed mutagenesis, mutation in sequence analogy to the Saccharomyces cerevisiae enzyme, the mutant shows 84% of wild-type activity) [Yu 2012]; T406K/M407L (site-directed mutagenesis, the mutant shows activity similar to that of the wild-type hUGPase, the mutation does not change the oligomeric state) [Yu 2012]; V416N (site-directed mutagenesis, the mutant shows activity similar to that of the wild-type hUGPase, the mutation does not change the oligomeric state) [Yu 2012]
Variants in Homo sapiens: H446S site-directed mutagenesis, the mutant shows only slight dissociation and slightly reduced activity in forward and reverse reactionsactivity [Fuehring 2013]; H497A site-directed mutagenesis, the mutant shows dissociation of subunits, and highly reduced activity in forward and reverse reactions [Fuehring 2013]; H497A site-directed mutagenesis, the mutant shows only slight dissociation and retains full activity in the reverse eaction, but shows reduced reaction in the forward reaction [Fuehring 2013]; I466T site-directed mutagenesis, the mutant shows dissociation of subunits, a tetramer appears in addition to di- and monomers, and highly reduced activity in forward and reverse reactions [Fuehring 2013]; I468K site-directed mutagenesis, the mutant shows dissociation of subunits, a tetramer appears in addition to di- and monomers, the mutant shows reduced activity in the reverse reaction [Fuehring 2013]; I487D site-directed mutagenesis, the mutant shows dissociation of subunits, and highly reduced activity in forward and reverse reactions [Fuehring 2013]; L492E site-directed mutagenesis, the mutant shows only slight dissociation and retains activity [Fuehring 2013]; truncation mutant DELTA 490-497 is almost inactive due to dissociation into di- and monomers [Fuehring 2013]; N391P/L492E site-directed mutagenesis, inactive mutant showing dissociation into di- and monomers [Fuehring 2013]; N491P site-directed mutagenesis, the mutant shows reduced activity in the reverse reaction [Fuehring 2013]; T448K site-directed mutagenesis, the mutant shows dissociation of subunits, a tetramer appears in addition to di- and monomers, and highly reduced activity in forward and reverse reactions [Fuehring 2013]; D253L (0.063% of wild-type activity) [Fuehring 2015]; G115D (0.004% of wild-type activity) [Fuehring 2015]; G116A (0.067% of wild-type activity) [Fuehring 2015]; G222A (insoluble protein) [Fuehring 2015]; H223L (insoluble protein) [Fuehring 2015]; K127A (0.150% of wild-type activity) [Fuehring 2015]; K396A (0.041% of wild-type activity) [Fuehring 2015]; L113G (insoluble protein) [Fuehring 2015]; N251L (0.011% of wild-type activity) [Fuehring 2015]; N328L (insoluble protein) [Fuehring 2015]
Subunits in Homo sapiens: octamer (8 * 56000, SDS-PAGE) [Turnquist 1974a, Turnquist 1974b]; octamer [Turnquist 1973]; homooctamer (8 * 55000, SDS-PAGE, human UGPase forms octamers through end-to-end and side-by-side interactions, structure, overview) [Yu 2012]; monomer (1 * 79000, mutant enzyme N491P/L492E, SDS-PAGE, depolymerization of hUGPase, like in mutant N491P/L492E, results in monomers and higher enzymatic activity) [Yu 2012]; structure comparison of human and yeast enzyme, overview [Yu 2012]; More structure-function relationships analysis, overview [Fuehring 2013]; octamer octamers are formed by contacts between highly conserved amino acids in the C-terminal beta-helix [Fuehring 2013]
Molecular weight in Homo sapiens: 56000 Da (8 * 56000, SDS-PAGE) [Turnquist 1974a, Turnquist 1974b]; 450000 Da (sucrose density gradient centrifugation) [Turnquist 1974a, Turnquist 1974b]; 450000 Da [Turnquist 1973]; 55000 Da (8 * 55000, SDS-PAGE, human UGPase forms octamers through end-to-end and side-by-side interactions, structure, overview) [Yu 2012]; 79000 Da (1 * 79000, mutant enzyme N491P/L492E, SDS-PAGE, depolymerization of hUGPase, like in mutant N491P/L492E, results in monomers and higher enzymatic activity) [Yu 2012]; 423700 gel filtration, recombinant enzyme [Fuehring 2013]
pH optimum in Homo sapiens: 7.3-8.6 (broad) [Chacko 1972]; 7.6-9.2 (broad) [Turnquist 1974b, Turnquist 1973]; 8-9 (bovine mammary gland, human erythrocytes) [Turnquist 1973]; 7.5 (assay at) [Yu 2012]
Temperature optimum in Homo sapiens: 37 °C (assay at) [Chacko 1972, Yu 2012]
Thermal stability in Homo sapiens: 50 °C (15 min, about 10% or 25% loss of activity of enzymes from normal or galactosemic individuals, respectively) [Chacko 1972]; 56 °C (t1/2: 4 min) [Chacko 1972]; 56 °C (15 min: inactivation) [Chacko 1972]; 50 °C (15 min, about 15%, 30% or 25% loss of activity with UDP-glucose, UDP-galactose or UDP-xylose as substrate, respectively) [Turnquist 1974a]; 56 °C (15 min: about 65%, 75% or 95% loss of activity with UDP-glucose, UDP-galactose or UDP-xylose as substrate, respectively) [Turnquist 1974a]
Stability in Homo sapiens: enzyme requires 2-mercaptoethanol for stability [Turnquist 1974b]
Crystal structure in Homo sapiens: purified recombinant enzyme, hanging drop vapour diffusion method, mixing of 0.002 ml of 10 mg/ml protein in 20 mM Tris/HCl, pH 8.0, and 200 mM NaCl, with 0.001 ml of reservoir solution containing 100 mM HEPES, pH 6.5, 5 mM MgSO4, 15% w/v PEG 3350 and 20% v/v glycerol, 20°C, X-ray diffraction structure determination and analysis at 3.6 A resolution, molecular replacement [Yu 2012]; in the D4 octameric structure of the hUGP1-UDP-Glc complex, all subunits have the same overall conformation. The transition of the UGP octamer between the apo- and the product-bound forms is in agreement with the Monod-Wyman-Changeux symmetry model. oligomerzation facilitates an intermolecular stabilization of the sugar moiety in the active site (interlock mechanism), enhances protein stability, enables mild positive cooperativity observed for the octameric wild-type UGP1 towards diphosphate in the reverse reaction, and may allow regulation of the UGP octamer by modification of a single subunit [Fuehring 2015]
Cloning in Homo sapiens: expression of wild-type and mutants in Escherichia coli JM109 [Chang 1996]; expression of His-tagged wild-type and mutant enzymes in Escherichia coli strain BL21(DE3) [Yu 2012]; expression of the N-terminally StrepII-tagged enzyme in Escherichia coli BL21(DE3) [Fuehring 2013]
Purification in Homo sapiens: from liver [Turnquist 1973]; recombinant wild-type enzyme, partially from Escherichia coli JM109 [Chang 1996]; recombinnat His-tagged wild-type and mutant enzymes from Escherichia coli strain BL21(DE3) by nickel affinity chromatography and gel filtration [Yu 2012]; recombinant N-terminally StrepII-tagged enzyme from Escherichia coli BL21(DE3) by affinity chromatography [Fuehring 2013]
Names used in Homo sapiens: UDP-glucose pyrophosphorylase [Yu 2012, Fuehring 2013, Sharma 2020]; UGPase [Yu 2012, Sharma 2020]; UGP [Fuehring 2013]; uridine diphosphate-glucose pyrophosphorylase [Fuehring 2013]; UPD1 (splicing variant) [Fuehring 2015]

Protein in Hordeum vulgare: Q43772 [Eimert 1996, Kleczkowski 2005, Meng 2009a, Decker 2017]; Q43772 (gene Ugp) [Martz 2002]; studied in [Decker 2012]
Natural substrates and products in Hordeum vulgare: UTP + alpha-D-glucose 1-phosphate <=> diphosphate + UDP-glucose (key enzyme in biosynthesis of sucrose, cellulose, and other saccharides) [Martz 2002]; UTP + alpha-D-glucose 1-phosphate <=> diphosphate + UDP-glucose [Decker 2012]; UTP + alpha-D-glucose 1-phosphate -> diphosphate + UDP-glucose [Decker 2017]
Substrates and products in Hordeum vulgare: UTP + alpha-D-glucose 1-phosphate <=> diphosphate + UDP-glucose [Eimert 1996, Martz 2002]; UTP + D-glucose-1-phosphate -> diphosphate + UDP-glucose [Kleczkowski 2005]; UTP + alpha-D-glucose 1-phosphate -> diphosphate + UDP-glucose [Meng 2009a]; the enzyme catalyses a freely reversible reaction and is specific for alpha-D-glucose 1-phosphate [Decker 2012]; UTP + alpha-D-galactose 1-phosphate <=> diphosphate + UDP-galactose (low activity) [Decker 2012]
Activators (+) in Hordeum vulgare: dithiothreitol (increases wild-type activity by about 25%) [Kleczkowski 2005]
Inhibitors (-) in Hordeum vulgare: not inhibitory: Tween-20 [Kleczkowski 2005]
KM in Hordeum vulgare: 0.034 mM for diphosphate (recombinant wild-type, pH 7.6, 25°C) [Martz 2002]; 0.065 mM for UDP-glucose (recombinant wild-type, pH 7.6, 25°C) [Martz 2002]; 0.101 mM for UDP-glucose (recombinant mutant C99S, pH 7.6, 25°C) [Martz 2002]; 0.407 mM for diphosphate (recombinant mutant C99S, pH 7.6, 25°C) [Martz 2002]; 0.027 mM for diphosphate (Y192A mutant protein) [Meng 2009a]; 0.03 mM for diphosphate (Ccut-8 mutant protein) [Meng 2009a]; 0.03 mM for UDP-glucose (Ccut-8 mutant protein) [Meng 2009a]; 0.03 mM for diphosphate (K183A mutant protein) [Meng 2009a]; 0.03 mM for UDP-glucose (K183A mutant protein) [Meng 2009a]; 0.03 mM for UDP-glucose (K332A mutant protein) [Meng 2009a]; 0.031 mM for UDP-glucose (Y192A mutant protein) [Meng 2009a]; 0.034 mM for UDP-glucose (wild-type protein) [Meng 2009a]; 0.039 mM for diphosphate (wild-type protein) [Meng 2009a]; 0.04 mM for diphosphate (K332A mutant protein) [Meng 2009a]; 0.04 mM for UDP-glucose (K405A mutant protein) [Meng 2009a]; 0.074 mM for UDP-glucose (K260A mutant protein) [Meng 2009a]; 0.09 mM for diphosphate (Ncut-21 mutant protein) [Meng 2009a]; 0.118 mM for UDP-glucose (Ccut-101 mutant protein) [Meng 2009a]; 0.24 mM for diphosphate (K405A mutant protein) [Meng 2009a]; 0.31 mM for UDP-glucose (Ccut-32 mutant protein) [Meng 2009a]; 0.362 mM for UDP-glucose (Ccut-67 mutant protein) [Meng 2009a]; 0.503 mM for UDP-glucose (Delta 1-8 mutant protein) [Meng 2009a]; 0.555 mM for UDP-glucose (Delta 1-4 mutant protein) [Meng 2009a]; 0.9 mM for diphosphate (Ncut-37 mutant protein) [Meng 2009a]; 1.1 mM for UDP-glucose (Ncut-21 mutant protein) [Meng 2009a]; 4.9 mM for diphosphate (K260A mutant protein) [Meng 2009a]; 6.4 mM for diphosphate (Ccut-32 mutant protein) [Meng 2009a]; 9.8 mM for diphosphate (Ccut-67 mutant protein) [Meng 2009a]; 29.4 mM for diphosphate (Delta 1-4 mutant protein) [Meng 2009a]; 33.3 mM for diphosphate (Ccut-101 mutant protein) [Meng 2009a]; 57 mM for UDP-glucose (Ncut-37 mutant protein) [Meng 2009a]; 60 mM for diphosphate (Delta 1-8 mutant protein) [Meng 2009a]; kinetics, overview [Decker 2012]; 0.025 mM for UTP (pH 7.5, temperature not specified in the publication) [Decker 2012]; 0.033 mM for alpha-D-glucose 1-phosphate (pH 7.5, temperature not specified in the publication) [Decker 2012]; 10 mM for alpha-D-galactose 1-phosphate (pH 7.5, temperature not specified in the publication) [Decker 2012]
Specific activity in Hordeum vulgare: similar activities of the wild-type UGPase in Tris, Hepes or Mops buffers. Half of the activity in 100 mM sodium phosphate. Compared with the wild-type UGPase the mutants KK127-128LL, C99S and LIV135-137NIN display reduced activities in all buffers. [Kleczkowski 2005]; Delta-NB mutant protein [Meng 2009a]; 0.02 µmol/min/mg (Ncut-37 mutant protein) [Meng 2009a]; 0.21 µmol/min/mg (Ccut-101 mutant protein) [Meng 2009a]; 0.27 µmol/min/mg (Ccut-32 mutant protein) [Meng 2009a]; 0.42 µmol/min/mg (K260A mutant protein) [Meng 2009a]; 2.1 µmol/min/mg (Delta 1-4 mutant protein) [Meng 2009a]; 3.1 µmol/min/mg (Ccut-67 mutant protein) [Meng 2009a]; 5.4 µmol/min/mg (Delta 1-8 mutant protein) [Meng 2009a]; 12.8 µmol/min/mg (Ncut-21 mutant protein) [Meng 2009a]; 591 µmol/min/mg (Y192A mutant protein) [Meng 2009a]; 752 µmol/min/mg (K183A mutant protein) [Meng 2009a]; 764 µmol/min/mg (K405A mutant protein) [Meng 2009a]; 853 µmol/min/mg (K332A mutant protein) [Meng 2009a]; 1074 µmol/min/mg (wild-type protein) [Meng 2009a]; 1547 µmol/min/mg (Ccut-8 mutant protein) [Meng 2009a]
Function in Hordeum vulgare: evolution (the plant UGPases belongs to the so called UGPase-A family) [Decker 2012]; structure modeling, overview. The quaternary structure of the enzyme is affected by addition of either single or both substrates in either direction of the reaction, resulting in a shift from UGPase dimers toward monomers, the active form of the enzyme. The substrate-induced changes in quaternary structure of the enzyme may have a regulatory role to assure maximal activity [Decker 2012]; physiological function (UDP-Glc pyrophosphorylase is an essential enzyme responsible for production of UDP-Glc, which is used in hundreds of glycosylation reactions involving addition of Glc to a variety of compounds) [Decker 2012]
Localisation in Hordeum vulgare: membrane [Eimert 1996]
Source tissue in Hordeum vulgare: embryo [Eimert 1996]; endosperm [Eimert 1996]; leaf [Eimert 1996, Martz 2002, Decker 2012]; seed [Eimert 1996]; root [Decker 2012]; seed (developing seeds) [Decker 2012]
Post-translational modification in Hordeum vulgare: glycoprotein (3 putative N-glycosylation sites, possible role in intracellular targeting of the enzyme) [Eimert 1996]
Variants in Hordeum vulgare: C99S (site-directed mutagenesis, half Vmax of wild-type, 12fold higher Km for diphosphate, altered diphosphate binding) [Martz 2002]; amino acid exchanges in hydrophobic domain [Martz 2002]; Ccut-101 (101 amino acid residues deleted (exons 16-19, and 1 amino acid residue of exon 15)) [Meng 2009a]; Ccut-32 (32 amino acid residues deleted (exon 18 and exon 19)) [Meng 2009a]; Ccut-67 (67 amino acid residues deleted (exons 17-19)) [Meng 2009a]; Ccut-8 (8 amino acid residues deleted (last exon (exon 19))) [Meng 2009a]; Delta 1-4 (deletion of 4 amino acid residues of the C-terminal domain, possibly involved in oligomerization) [Meng 2009a]; Delta 1-8 (deletion of 8 amino acid residues of the C-terminal domain, possibly involved in oligomerization) [Meng 2009a]; Delta-NB (deletion mutant: amino acid residue 96-100 deleted (essential for catalysis)) [Meng 2009a]; K183A (possibly involved in subunit interaction) [Meng 2009a]; K260A (possibly involved in diphosphate binding) [Meng 2009a]; K332A (possibly involved in subunit interaction) [Meng 2009a]; K405A (possibly involved in subunit interaction) [Meng 2009a]; Ncut-21 (21 amino acid residues deleted (exon 1)) [Meng 2009a]; Ncut-37 (37 amino acid residues deleted (exon 1 and exon 2)) [Meng 2009a]; Y192A (possibly involved in UDP-glucose binding) [Meng 2009a]
Subunits in Hordeum vulgare: x * 51600, about, embryo, amino acid sequence determination [Eimert 1996]; oligomer (SDS-PAGE. Incubation of wild-type UGPase with phosphate or Tris buffers promote oligomerization, whereas Mops and Hepes completely dissociate the oligomers to monomers. Similar buffer effects for mutants KK127-128LL and C99S, small buffer effects for mutant LIV135-137NIN) [Kleczkowski 2005]; oligomer (x * 52000-53000, SDS-PAGE) [Meng 2009a]; dimer (inactive enzyme form) [Decker 2012]; monomer (active enzyme form) [Decker 2012]; structure modeling, overview. The quaternary structure of the enzyme is affected by addition of either single or both substrates in either direction of the reaction, resulting in a shift from UGPase dimers toward monomers, the active form of the enzyme. The substrate-induced changes in quaternary structure of the enzyme may have a regulatory role to assure maximal activity. The ratio of monomers to dimers is about 5:1 in absence of substrate [Decker 2012]
Molecular weight in Hordeum vulgare: 51600 Da (x * 51600, about, embryo, amino acid sequence determination) [Eimert 1996]; mixture of monomers, dimers and higher-order polymers, native PAGE and gel filtration, the monomer is the active form [Martz 2002]
pH optimum in Hordeum vulgare: 7.6 (assay at) [Martz 2002]; 6.5-8.5 (broad optimum in both reaction directions) [Decker 2012]
pH range in Hordeum vulgare: 4.5-10 (forward reaction sharp drop in activity above pH 10.0, inactive above pH 10.0 and below pH 4.0, profile overview) [Decker 2012]; 5.5-9.5 (reverse reaction, inactive above pH 10.0 and below pH 5.0, profile overview) [Decker 2012]
Temperature optimum in Hordeum vulgare: 25 °C (assay at) [Martz 2002]
pI in Hordeum vulgare: 5.47 (K183A mutant protein) [Meng 2009a]; 5.47 (K332A mutant protein) [Meng 2009a]; 5.47 (K405A mutant protein) [Meng 2009a]; 5.54 (Ncut-21 mutant protein) [Meng 2009a]; 5.55 (Delta 1-8 mutant protein) [Meng 2009a]; 5.55 (Delta-NB mutant protein) [Meng 2009a]; 5.55 (wild-type protein) [Meng 2009a]; 5.55 (Y192A mutant protein) [Meng 2009a]; 5.58 (Ccut-101 mutant protein) [Meng 2009a]; 5.63 (Delta 1-4 mutant protein) [Meng 2009a]; 5.69 (Ccut-67 mutant protein) [Meng 2009a]; 5.7 (Ncut-37 mutant protein) [Meng 2009a]; 5.79 (Ccut-32 mutant protein) [Meng 2009a]; 5.8 (Ccut-8 mutant protein) [Meng 2009a]
Cloning in Hordeum vulgare: from cDNA libraries, 11 clones, DNA and amino acid sequence determination and analysis [Eimert 1996]; gene Ugp, expression in Escherichia coli [Martz 2002]; expression in Escherichia coli [Kleczkowski 2005, Decker 2012]; His-tag version expressed in Escherichia coli BL21 (DE3) [Meng 2009a]; overexpression in Escherichia coli [Decker 2017]
Purification in Hordeum vulgare: native and recombinant wild-type, the latter from Escherichia coli to homogeneity [Martz 2002]; immobilized metal ion affinity chromatography [Meng 2009a]; recombinant enzyme from Escherichia coli [Decker 2012]
Names used in Hordeum vulgare: UGPase [Eimert 1996, Martz 2002, Decker 2012, Decker 2017]; UDP-glucose pyrophosphorylase [Meng 2009a, Decker 2012, Decker 2017]; UDP-Glc pyrophosphorylase [Decker 2012]

References:
[Chacko 1972] Chacko, C.M.; McCrone, L.; Nadler, H.L. Uridine diphosphoglucose pyrophosphorylase and uridine diphosphogalactose pyrophosphorylase in human skin fibroblasts derived from normal and galactosemic individuals (1972), Biochim. Biophys. Acta, 268, 113-120.
[Turnquist 1974a] Turnquist, R.L.; Turnquist, M.M.; Bachmann, R.C.; Hansen, R.G. Uridine diphosphate glucose pyrophosphorylase: differential heat inactivation and further characterization of human liver enzyme (1974), Biochim. Biophys. Acta, 364, 59-67.
[Turnquist 1974b] Turnquist, R.L.; Gillett, T.A.; Hansen, R.G. Uridine diphosphate glucose pyrophosphorylase. Crystallization and properties of the enzyme from rabbit liver and species comparisons (1974), J. Biol. Chem., 249, 7695-7700.
[Turnquist 1973] Turnquist, R.L.; Hansen, R.G. Uridine diphosphoryl glucose pyrophosphorylase (1973), The Enzymes, 3rd. Ed. (Boyer, P. D. , ed. ), 8, 51-71.
[Chang 1996] Chang, H.Y.; Peng, H.L.; Chao, Y.C.; Duggleby, R.G. The importance of conserved residues in human liver UDPglucose pyrophosphorylase (1996), Eur. J. Biochem., 236, 723-728.
[Eimert 1996] Eimert, K.; Villand, P.; Kilian, A.; Kleczkowski, L.A. Cloning and characterization of several cDNAs for UDP-glucose pyrophosphorylase from barley (Hordeum vulgare) tissues (1996), Gene, 170, 227-232.
[Martz 2002] Martz, F.; Wilczynska, M.; Kleczkowski, L.A. Oligomerization status, with the monomer as active species, defines catalytic efficiency of UDP-glucose pyrophosphorylase (2002), Biochem. J., 367, 295-300.
[Kleczkowski 2005] Kleczkowski, L.A.; Martz, F.; Wilczynska, M. Factors affecting oligomerization status of UDP-glucose pyrophosphorylase (2005), Phytochemistry, 66, 2815-2821.
[Meng 2009a] Meng, M.; Fitzek, E.; Gajowniczek, A.; Wilczynska, M.; Kleczkowski, L.A. Domain-specific determinants of catalysis/substrate binding and the oligomerization status of barley UDP-glucose pyrophosphorylase (2009), Biochim. Biophys. Acta, 1794, 1734-1742.
[Yu 2012] Yu, Q.; Zheng, X. The crystal structure of human UDP-glucose pyrophosphorylase reveals a latch effect that influences enzymatic activity (2012), Biochem. J., 442, 283-291.
[Fuehring 2013] Fuehring, J.; Damerow, S.; Fedorov, R.; Schneider, J.; Muenster-Kuehnel, A.K.; Gerardy-Schahn, R. Octamerization is essential for enzymatic function of human UDP-glucose pyrophosphorylase (2013), Glycobiology, 23, 426-437.
[Decker 2012] Decker, D.; Meng, M.; Gornicka, A.; Hofer, A.; Wilczynska, M.; Kleczkowski, L.A. Substrate kinetics and substrate effects on the quaternary structure of barley UDP-glucose pyrophosphorylase (2012), Phytochemistry, 79, 39-45.
[Fuehring 2015] Fuehring, J.I.; Cramer, J.T.; Schneider, J.; Baruch, P.; Gerardy-Schahn, R.; Fedorov, R. A quaternary mechanism enables the complex biological functions of octameric human UDP-glucose pyrophosphorylase, a key enzyme in cell metabolism (2015), Sci. Rep., 5, 9618.
[Sharma 2020] Sharma, M.; Sharma, S.; Ray, P.; Chakraborti, A. Targeting Streptococcus pneumoniae UDP-glucose pyrophosphorylase (UGPase) in vitro validation of a putative inhibitor (2020), Drug Target Insights, 14, 26-33 .
[Decker 2017] Decker, D.; Oeberg, C.; Kleczkowski, L.A. Identification and characterization of inhibitors of UDP-glucose and UDP-sugar pyrophosphorylases for in vivo studies (2017), Plant J., 90, 1093-1107 .